# ATIC
Organism: Homo sapiens
Identifier: P31939
Protein name: Bifunctional purine biosynthesis protein ATIC

Regulation collected from pathway and interaction resources:
1. ALK (ALK tyrosine kinase receptor) activates ATIC [HPRD, PhosphoSite, REACH, SIGNOR, Sparser, iPTMnet, phosphoELM; PMID 33520699, 18845790]
2. VASP (Vasodilator-stimulated phosphoprotein) activates ATIC [SIGNOR; PMID 18845790]
3. Signalling regulators without a cited paper, each activates ATIC: CD36 [Wang]
4. MYC (Myc proto-oncogene protein) induces transcription of ATIC [ENCODE-proximal, Pavlidis2021; PMID 18628958]
5. Small molecules without a cited paper, each acts on ATIC: 126941, 135410875, 5291 [CancerDrugsDB]
6. Phosphorylation at Tyr104 by ALK [HPRD, PhosphoSite, REACH, SIGNOR, Sparser, phosphoELM; PMID 33520699, 18845790]; VASP [SIGNOR; PMID 18845790]
7. Binding partners, no direction known: ATIC [HINT, HPRD; PMID 14756553, 14966129, 29072452, 11096114, 9598063]

Intercellular roles and location: intracellular